Glycolate biosynthesis in Vibrio cholerae serotype O1 (strain ATCC 39315 / El Tor Inaba N16961)

Class: Organic acid metabolism

Sub-pathway: glycolate from 2-phosphoglycolate
Step 1 of 1: Phosphoglycolate phosphatase, gene gph (VC_2624), UniProt Q9KNV6, EC 3.1.3.18
  2-phosphoglycolate + H2O = glycolate + phosphate [RHEA:14369]
  Cofactors: Mg(2+)
  Function: Specifically catalyzes the dephosphorylation of 2-phosphoglycolate. Is involved in the dissimilation of the intracellular 2-phosphoglycolate formed during the DNA repair of 3'-phosphoglycolate ends, a major class of DNA lesions induced by oxidative stress.
  Evidence for the pathway: by sequence model
